4-hydroxyphenylpyruvate dioxygenase (gene HPD, UniProt Q5EA20, BMDBP00684)

Organism: Bos taurus
Type: enzyme
EC: 1.13.11.27, 2.1.1.348
General function: Amino acid transport and metabolism
Specific function: Key enzyme in the degradation of tyrosine.

Reactions
4-Hydroxyphenylpyruvic acid + Oxygen => Homogentisic acid + Carbon dioxide

Associated metabolites
Homogentisic acid; Iron; 4-Hydroxyphenylpyruvic acid

Pathways
Acetoacetate and fumarate from L-phenylalanine: step 3/6; Amino-acid degradation; L-phenylalanine degradation; Phenylalanine and Tyrosine Metabolism (SMP0087218); Tyrosine Metabolism (SMP0087235)